Caption: Inorganic S metabolism, de novo production of Cys using sulfide, and de novo synthesis of Met from Cys are all restricted to plants and microbes. Metazoans have reversed the transsulfuration pathway, and thereby use Met for de novo synthesis of Cys. Scheme shows only routes and directions, not redox requirements at each step.
Paper: NADPH-dependent and -independent Disulfide Reductase Systems. Colin G. Miller, et al. Free Radic Biol Med. 2018 Nov 1;127:248-261. PMC6165701, F5
Pathway figure: NADPH-dependent and -independent Disulfide Reductase Systems
